Organism: Leptothrix cholodnii (strain ATCC 51168 / LMG 8142 / SP-6) (Leptothrix discophora (strain SP-6))

Sub-pathway: CMP-3-deoxy-D-manno-octulosonate from 3-deoxy-D-manno-octulosonate and CTP
Step 1 of 1: 3-deoxy-manno-octulosonate cytidylyltransferase, gene kdsB (Lcho_2557), UniProt B1Y6I6, EC 2.7.7.38
  3-deoxy-alpha-D-manno-oct-2-ulosonate + CTP = CMP-3-deoxy-beta-D-manno-octulosonate + diphosphate [RHEA:23448]
  Location: Cytoplasm
  Evidence for the pathway: by sequence model

Pathway: CMP-3-deoxy-D-manno-octulosonate biosynthesis (nucleotide-sugar biosynthesis) in Leptothrix cholodnii (strain ATCC 51168 / LMG 8142 / SP-6) (Leptothrix discophora (strain SP-6)).
